1-(2-methoxyphenyl)piperazine
Homo sapiens, Comparative Toxicogenomics Database, MeSH C040083

Interactions in context:
- 1-(2-methoxyphenyl)piperazine inhibits the reaction [gamma-Aminobutyric Acid results in increased activity of [GABRA1 protein binds to GABRB2 protein binds to GABRG2 protein]] (PMID 26344803)
